A KEGG ortholog group

Functional classification:
KEGG Orthology (KO) > Brite Hierarchies > Protein families: signaling and cellular processes > Cilium and associated proteins
Cilium and associated proteins > Primary cilia and associated proteins > Other primary cilia associated proteins

Name of this ortholog: WD repeat-containing protein 90
KEGG ortholog K24759
Symbol: WDR90

Genes in model organisms:
Homo sapiens (human): WDR90
Mus musculus (house mouse): Wdr90
Rattus norvegicus (rat): Wdr90
Danio rerio (zebrafish): wdr90

References:
Hamel V et al. Identification of Chlamydomonas Central Core Centriolar Proteins Reveals a Role for Human WDR90 in Ciliogenesis. Curr Biol 27:2486-2498.e6 (2017) PMID:28781053
